β-alanine degradation I (MetaCyc pathway)

2 reactions in ModelSEED biochemistry, ordered through shared intermediates.

1. 2-Oxoglutarate + beta-Alanine <=> L-Glutamate + 3-Oxopropanoate
  beta-alanine:2-oxoglutarate aminotransferase, rxn00657; EC 2.6.1.19, 2.6.1.55; dG'0 -1.9 +/- 2.1 kcal/mol (dGPredictor)
2. NAD + CoA + 3-Oxopropanoate <=> NADH + CO2 + Acetyl-CoA
  3-Oxopropanoate:NAD+ oxidoreductase (decarboxylating, CoA-acetylating), rxn00501; EC 1.2.1.18, 1.2.1.27

Classes: β-Alanine Degradation; Other Amino Acid Degradation; Amino Acid Degradation; Degradation/Utilization/Assimilation